Causal activity model. Organism: Homo sapiens.

1. melanin-concentrating hormone activity, enabled by PMCH [PMID 38710677]
   occurs in: extracellular region [PMID 15340116]
   part of: regulation of feeding behavior [GO_REF:0000024]
   directly positively regulates (+) step 2 (MCHR1 melanin-concentrating hormone receptor activity) [PMID 15340116]

2. melanin-concentrating hormone receptor activity, enabled by MCHR1 [PMID 10421367, PMID 15340116, PMID 38710677]
   input: GNAQ [PMID 10421367, PMID 15340116, PMID 38710677]
   occurs in: plasma membrane [PMID 35274137]
   part of: phospholipase C-activating G protein-coupled receptor signaling pathway (part of regulation of feeding behavior) [PMID 38710677]
   directly positively regulates (+) step 3 (GNAQ G protein activity) [PMID 37591889]

3. G protein activity, enabled by GNAQ [PMID 37991948]
   occurs in: cytoplasmic side of plasma membrane [PMID 19001095]
   part of: phospholipase C-activating G protein-coupled receptor signaling pathway [PMID 37991948]
   directly positively regulates (+) step 4 (PLCB3 phosphatidylinositol-4,5-bisphosphate phospholipase C activity) [PMID 37991948]

4. phosphatidylinositol-4,5-bisphosphate phospholipase C activity, enabled by PLCB3 [PMID 9188725]
   occurs in: cytoplasm [PMID 29122926]
   output: 1D-myo-inositol 1,4,5-trisphosphate(6-) [PMID 9188725]; 1,2-diacyl-sn-glycerol [PMID 9188725]
   part of: phospholipase C-activating G protein-coupled receptor signaling pathway [PMID 20966218]

Gene products: GNAQ, MCHR1, PLCB3, PMCH

Model: Signaling by MCH mediated by MCHR1 receptor via G-alpha-q/11 (phospholipase c-activating, IP3, DAG)-Feeding (Human).